Caption: ① serine can provide methyl for dUMP converting to dTMP and contributes to the de novo synthesis of thymine nucleotides; ② mycoplasma can produce thymidine phosphorylase (EC 2.4.2.4) when consuming serine in the cell culture medium supernatant.
Paper: Improving Mycoplasma ovipneumoniae culture medium by a comparative transcriptome method. Xiaohui Wang, et al. J Vet Sci. 2020 Mar;21(2):e30. PMC7113570, Fig. 5
Pathway figure: Improving Mycoplasma ovipneumoniae culture medium by a comparative transcriptome method
